Tricarboxylic acid cycle in Yersinia pestis

Class: Carbohydrate metabolism

Sub-pathway: (S)-malate from fumarate
Step 1 of 1: Fumarate hydratase class II, gene fumC (YPO2264), UniProt Q8ZEB6, EC 4.2.1.2
  (S)-malate = fumarate + H2O [RHEA:12460]
  Location: Cytoplasm
  Function: Involved in the TCA cycle. Catalyzes the stereospecific interconversion of fumarate to L-malate.
  Evidence for the pathway: by sequence model

Sub-pathway: succinate from succinyl-CoA (ligase route)
Step 1 of 1: Succinate--CoA ligase [ADP-forming] subunit beta, gene sucC (YPO1115), UniProt Q8ZH00, EC 6.2.1.5
  succinyl-CoA + ADP + phosphate => succinate + ATP + CoA [RHEA:17661]
  succinyl-CoA + GDP + phosphate => GTP + succinate + CoA [RHEA:22120]
  Cofactors: Mg(2+)
  Function: Succinyl-CoA synthetase functions in the citric acid cycle (TCA), coupling the hydrolysis of succinyl-CoA to the synthesis of either ATP or GTP and thus represents the only step of substrate-level phosphorylation in the TCA. The beta subunit provides nucleotide specificity of the enzyme and binds the substrate succinate, while the binding sites for coenzyme A and phosphate are found in the alpha subunit.
  Evidence for the pathway: by sequence model
